MNXR168492: reaction in the MetaNetX namespace

Reaction: octadecanoyl-CoA (MNXM1104352) + 2 malonyl-CoA (MNXM1106093) + 2 H(+) (MNXM1) = 2 CO2 (MNXM13) + 4-hydroxy-6-heptadecylpyran-2-one (MNXM146967) + 3 CoA (MNXM727276)
Mass and charge balanced.
Compounds:
- octadecanoyl-CoA (MNXM1104352; chebi:57394), C39H66N7O17P3S, charge -4, SMILES CCCCCCCCCCCCCCCCCC(=O)SCCNC(=O)CCNC(=O)[C@H](O)C(C)(C)COP(=O)([O-])OP(=O)([O-])OC[C@H]1O[C@@H](N2C=NC3=C2N=CN=C3N)[C@H](O)[C@@H]1OP(=O)([O-])[O-]
- malonyl-CoA (MNXM1106093; chebi:57384), C24H33N7O19P3S, charge -5, SMILES CC(C)(COP(=O)([O-])OP(=O)([O-])OC[C@H]1O[C@@H](N2C=NC3=C2N=CN=C3N)[C@H](O)[C@@H]1OP(=O)([O-])[O-])[C@@H](O)C(=O)NCCC(=O)NCCSC(=O)CC(=O)[O-]
- H(+) (MNXM1; mnx:PROTON), H, charge 1, SMILES [H+]
- CO2 (MNXM13; chebi:16526), CO2, charge 0, SMILES O=C=O
- 4-hydroxy-6-heptadecylpyran-2-one (MNXM146967; chebi:84169), C22H38O3, charge 0, SMILES CCCCCCCCCCCCCCCCCC1=CC(O)=CC(=O)O1
- CoA (MNXM727276; chebi:57287), C21H32N7O16P3S, charge -4, SMILES CC(C)(COP(=O)([O-])OP(=O)([O-])OC[C@H]1O[C@@H](N2C=NC3=C2N=CN=C3N)[C@H](O)[C@@H]1OP(=O)([O-])[O-])[C@@H](O)C(=O)NCCC(=O)NCCS

The same reaction in each source database:
- Rhea 44280: octadecanoyl-CoA + 2 malonyl-CoA + 2 H(+) = 4-hydroxy-6-heptadecylpyran-2-one + 2 CO2 + 3 CoA
